MNXR97966: Electron transfer flavoprotein-ubiquinone oxidoreductase

Reaction: ubiquinol-10 + Electron transfer flavoprotein oxidized = Electron transfer flavoprotein reduced + ubiquinone-10
Not balanced or not checked.

The same reaction in each source database:
- BiGG ETFQO (Electron transfer flavoprotein-ubiquinone oxidoreductase): Electron transfer flavoprotein oxidized + Ubiquinol-10 = Electron transfer flavoprotein reduced + Ubiquinone-10
